Type: protein family
Organism: Homo sapiens

Curated causal relations that act on it:
Ub:E2 (complex: E2 conjugating enzyme, Ubiquitin) up-regulates the activity of [this protein family] by ubiquitination.
  Evidence (PMID 34199813; Homo sapiens): The ubiquitination process is mediated sequentially by three classes of enzymes consisting of a Ub-activating enzyme E1, a Ub-conjugating enzyme E2, and a Ub ligase E3. Ub is first activated by E1 in an adenosine 5′-triphosphate (ATP)-dependent manner t

Regulated entity: HECT E3 ligase
Identifier: SIGNOR-PF104
Members: WWP2, AREL1, UBR5, HERC2, NEDD4, UBE3A, TRIP12, HERC3, UBE3C, HERC1, HERC4, HECTD3, HECTD2, HECW1, G2E3, UBE3B, HUWE1, HERC6, HACE1, ITCH, NEDD4L, WWP1, SMURF2, SMURF1, HECW2, HERC5, HECTD1, HECTD4